MNXR202740: reaction in the MetaNetX namespace

Reaction: an N-(1-deoxy-beta-D-fructopyranos-1-yl)amine (MNXM1561301) + O2 (MNXM735438) = an (E)-{[(2R,3S,4R,5R)-2,3,4,5-tetrahydroxyoxan-2-yl]methylidene}amine (MNXM1561302) + H2O2 (MNXM732620)
Not balanced or not checked.

The same reaction in each source database:
- Rhea 77791: an N-(1-deoxy-beta-D-fructopyranos-1-yl)amine + O2 = an (E)-{[(2R,3S,4R,5R)-2,3,4,5-tetrahydroxyoxan-2-yl]methylidene}amine + H2O2 + H(+)
